Organism: Homo sapiens
Source: ICELLNET, functional category of intercellular communication
Parent category: ligand

Members (8):
CNTN1, DLK1, DLL1, DLL3, DLL4, JAG1, JAG2, MDK

Category: notch pathway